Compound: Eugenol
KEGG compound C10453

Properties:
Formula: C10H12O2
Exact mass: 164.0837
Mol weight: 164.20

Reactions:
Eugenol + Carboxylate + NADP+ <=> Coniferyl ester + NADPH + H+ (R09930, EC 1.1.1.318)
Coniferyl acetate + NADPH + H+ <=> Eugenol + NADP+ + Acetate (R10248, EC 1.1.1.318)
Eugenol + S-Adenosyl-L-methionine <=> Methyleugenol + S-Adenosyl-L-homocysteine (R10250, EC 2.1.1.146)

Pathways:
Phenylpropanoid biosynthesis (map00940)

Classification:
Phytochemical compounds > Phenylpropanoids > Monolignols > Others

Comment:
Same as: D04117

Cross-references:
CAS: 97-53-0
PubChem: 12636
ChEBI: 4917
KNApSAcK: C00000619
PDB-CCD: EOL[PDBj]
J-GLOBAL: J3.977B
